SBML model, repository sybila/casq-fork: aeon_models model_map3 (part 4 of 5)

Organism: Homo sapiens

Created by CaSQ 1.3.1

- SNAI1_phosphorylated: level 1 if sa189 = 1 and sa198 = 1 or sa189 = 1 and sa139 = 1; otherwise 0
   inputs: SNAI1 (activates), GSK3_beta__phosphorylated (activates), PAK1_phosphorylated (activates)
   CCK2R_GSK3beta_SNAIL PMID: 20637111 cell type: AGS-E cell Gastrin phosphorylates GSK3 beta at S9 and increases overexpression of SNAIL. CCK2R_PAK1_SNAIL PMID: 18515095 cell type: IMGE-5 PMID: 15833848
- GSK3_beta__phosphorylated: level 1 if sa199 = 1 and sa139 = 1; otherwise 0
   inputs: GSK3_beta_ (activates), PAK1_phosphorylated (activates)
   CCK2R_PAK1_GSK3-beta PMID: 18515095 cell type:IMGE-5 PMID: 20637111 cell type: AGS-E Gastrin phosphorylates GSK3 beta at S9
- MAPK1_phosphorylated_phosphorylated: level 1 if sa205 = 1 or sa204 = 1; otherwise 0
   inputs: MAP2K2_phosphorylated_phosphorylated (activates), MAP2K1_phosphorylated_phosphorylated (activates)
   CCK2R_MAPK PMID: 9230117 cell type: AR42J cells CCK2R_MAPK PMID: 12488236 cell type: AGS PMID: 9324163 cell type: AR42J,CHO CCK2R_ERK1/2 PMID: 12239223 cell type: RIE PMID: 15153424
- MAPK3_phosphorylated_phosphorylated: level 1 if sa204 = 1 or sa205 = 1; otherwise 0
   inputs: MAP2K1_phosphorylated_phosphorylated (activates), MAP2K2_phosphorylated_phosphorylated (activates)
   CCK2R_MAPK PMID: 9230117 cell type: AR42J cells CCK2R_MAPK PMID: 12488236 cell type: AGS PMID: 9324163 cell type: AR42J,CHO CCK2R_ERK1/2 PMID: 12239223 cell type: RIE PMID: 15153424 PMID: 16816139
- MAP2K1_phosphorylated_phosphorylated: level 1 if sa686 = 1 or sa244 = 1 or sa243 = 1; otherwise 0
   inputs: RAF1_phosphorylated_phosphorylated_phosphorylated_phosphorylated_phosphorylated_phosphorylated_phosphorylated_phosphorylated (activates), A-Raf (activates), B-Raf (activates)
   CCK2R_MAPK PMID: 9230117 cell type: AR42J cells PMID: 12488236 cell type: AGS PMID: 9324163 cell type: AR42J,CHO PMID: 15153424 CCK2R_MEK PMID: 12239223 cell type: RIE PMID: 16816139 CCK1R_MEK PMID: 7611406,PMID: 9374631 cell type: rat pancreatic acinar cells A-RAF and B-RAF activates MEK1
- MAP2K2_phosphorylated_phosphorylated: level 1 if sa686 = 1; otherwise 0
   inputs: RAF1_phosphorylated_phosphorylated_phosphorylated_phosphorylated_phosphorylated_phosphorylated_phosphorylated_phosphorylated (activates)
   CCK2R_MAPK PMID: 9230117 cell type: AR42J cells PMID: 12488236 cell type: AGS PMID: 9324163 cell type: AR42J,CHO CCK2R_MEK PMID: 12239223 cell type: RIE PMID: 15153424 PMID: 16816139 CCK1R_MEK PMID: 7611406 cell type: rat pancreatic acinar cells
- RSK1/2_phosphorylated_phosphorylated_phosphorylated: level 1 if sa217 = 1; otherwise 0
   inputs: MAPK1/3_phosphorylated_phosphorylated_CELL (activates)
   PMID:18813292 CCK1R_MAPK1_RSK PMID: 9124559 cell type: rat pancreatic acini
- RSK1/2_phosphorylated_phosphorylated_phosphorylated_phosphorylated: level 1 if sa211 = 1; otherwise 0
   inputs: RSK1/2_phosphorylated_phosphorylated_phosphorylated (activates)
   PMID:18813292
- RSK1/2_phosphorylated_phosphorylated_phosphorylated_phosphorylated_phosphorylated: level 1 if sa212 = 1 and sa163 = 1; otherwise 0
   inputs: RSK1/2_phosphorylated_phosphorylated_phosphorylated_phosphorylated (activates), PDPK1_phosphorylated_CELL_1 (activates)
   PMID:18813292
- MAPK1/3_phosphorylated_phosphorylated_CELL: level 1 if sa203 = 1 and sa201 = 1; otherwise 0
   inputs: MAPK3_phosphorylated_phosphorylated (activates), MAPK1_phosphorylated_phosphorylated (activates)
   CCK2R_MAPK PMID: 9230117 cell type: AR42J cells CCK2R_MAPK PMID: 12488236 cell type: AGS PMID: 9324163 cell type: AR42J,CHO CCK2R_ERK1/2 PMID: 12239223 cell type: RIE PMID: 15153424 CCK1R_MAPK PMID: 9374631, PMID: 7943237 cell type: rat pancreatic acinar cells
- MAP2K4_phosphorylated_phosphorylated: level 1 if sa221 = 1; otherwise 0
   inputs: MAP3K11_phosphorylated_phosphorylated (activates)
   CCK2R_MLK-3_SEK1 PMID: 12239223 cell type: RIE PMID: 9003778
- MAP3K11_phosphorylated_phosphorylated: level 1 if csa78 = 1; otherwise 0
   inputs: HRAS-GTP_complex (activates)
   CCK2R_MLK3 PMID: 20150185 cell type: AGS-E
- MAPK8-10_phosphorylated_phosphorylated: level 1 if sa219 = 1 or sa449 = 1; otherwise 0
   inputs: MAP2K4_phosphorylated_phosphorylated (activates), CCK1R (activates)
   CCK2R_SEK1_JNK cell type: CHO PMID: 12193476 Activation of JNK by gastrin is independent of p130CAS/CRKII complex, PI3K pathway and p60Src kinase but dependent on PKC and other Src isoforms. PMID: 20150185 cell type: AGS-E PMID: 12239223 cell type: RIE PMID: 9003778 PMID: 12624093 PMID: 15153424 CCK1R_JNK PMID: 8621433 Cell type: Rat pancreatic acinar cells. Upstream components of JNK activation are not identified for CCK1R.
- MAP2K6_phosphorylated_phosphorylated: level 1 if sa221 = 1; otherwise 0
   inputs: MAP3K11_phosphorylated_phosphorylated (activates)
   CCK2R_MLK-3_MKK6 PMID: 12239223 cell type: RIE PMID: 9003778
- p38MAPK_phosphorylated_phosphorylated: level 1 if sa226 = 1 or sa449 = 1; otherwise 0
   inputs: MAP2K6_phosphorylated_phosphorylated (activates), CCK1R (activates)
   CCK2R_MKK6_p38MAPK cell type: CHO PMID: 11343700 Gastrin dependent activation of p38α-MAPK by the CCKB through a mechanism that involves PKC, intracellular calcium mobilization and Src family kinases CCK2R_MKK6_p38MAPK PMID: 12239223 cell type: RIE PMID: 9003778 CCK1R_p38MAPK PMID: 9727040, 12688372 Cell type: Rat pancreatic acinar cells. CCK1R_p38MAPK PMID: 10600754 Cell type: CHO-CCK1-R cells.
- MAP2K5: level 1 if sa229 = 1 and sa22 = 1; otherwise 0
   inputs: MAP2K5 (activates), CCK2R_phosphorylated_phosphorylated_phosphorylated_phosphorylated_phosphorylated_phosphorylated_phosphorylated_phosphorylated_phosphorylated_phosphorylated_phosphorylated_phosphorylated (activates)
- FOS: level 1 if sa822 = 1 or (sa956 = 1 or sa957 = 1) and sa234 = 1; otherwise 0
   inputs: FOS_rna (activates), FOS_phosphorylated_phosphorylated_phosphorylated_phosphorylated_phosphorylated_phosphorylated_CELL (activates), PP2A (activates), PP2B_NUCLEUS (activates)
   PMID: 15136564
- FOS_phosphorylated_phosphorylated_phosphorylated_phosphorylated_phosphorylated_phosphorylated_CELL: level 1 if sa233 = 1 and sa217 = 1; otherwise 0
   inputs: FOS (activates), MAPK1/3_phosphorylated_phosphorylated_CELL (activates)
   CCK2R_ATF2/ERK_c-FOS PMID: 12239223 cell type: RIE
- JUN: level 1 if sa755 = 1; otherwise 0
   inputs: JUN_rna (activates)
- c-RAF / RAF1: level 1 if sa241 = 1 or (sa38 = 1 or csa78 = 1) and sa242 = 1; otherwise 0
   inputs: RAF (activates), c-RAF / RAF1 (activates), PKC (activates), HRAS-GTP_complex (activates)
   CCK2R_Ras_Raf-1 PMID: 7794806 Rat-1 fibroblast gastrin activates Raf-1 kinase. PMID: 15520807 CCK1R_PKC-theta_c-RAF-1 PMID: 21810446 Rat pancreatic acinar cells.
- B-Raf: level 1 if sa241 = 1 or sa243 = 1 and csa78 = 1; otherwise 0
   inputs: RAF (activates), B-Raf (activates), HRAS-GTP_complex (activates)
   PMID: 15520807 PMID: 15710605
- A-Raf: level 1 if sa241 = 1 or (sa643 = 1 or csa78 = 1) and sa244 = 1; otherwise 0
   inputs: RAF (activates), A-Raf (activates), PKC_theta__phosphorylated (activates), HRAS-GTP_complex (activates)
   CCK1R_PKC-theta_A-RAF PMID: 21810446 PMID: 15520807 PMID: 15710605 Cell type: Rat pancreatic acinar cells.
- STAT3_phosphorylated_phosphorylated_CELL_1: level 1 if sa180 = 1; otherwise 0
   inputs: STAT3_phosphorylated_phosphorylated_CELL (activates)
   CCK2R_JAK2_STAT3 PMID: 15640156 cell type: AR42J, ElasCCK2 mice, COS-7 Gastrin-CCK2R activates JAK2 via Gq.STAT3 is activated by phosphorylation in response to gastrin and translocate from cytoplasm to nucleus. CCK2R_STAT3 PMID:15530849 cell type: IEC6 cells
- STAT3_phosphorylated_phosphorylated_NUCLEUS: level 1 if sa323 = 1; otherwise 0
   inputs: STAT3_phosphorylated_phosphorylated_CELL_1 (activates)
   CCK2R_JAK2_STAT3 PMID: 15640156 cell type: AR42J, ElasCCK2 mice, COS-7 Gastrin-CCK2R activates JAK2 via Gq.STAT3 is activated by phosphorylation in response to gastrin and translocate from cytoplasm to nucleus.
- MAPK1/3_phosphorylated_phosphorylated_NUCLEUS: level 1 if sa217 = 1; otherwise 0
   inputs: MAPK1/3_phosphorylated_phosphorylated_CELL (activates)
   CCK2R_MAPK PMID: 9230117 cell type: AR42J cells CCK2R_MAPK PMID: 12488236 cell type: AGS PMID: 9324163 cell type: AR42J,CHO CCK2R_ERK1/2 PMID: 12239223 cell type: RIE PMID: 15153424
- RSK1/2_phosphorylated_phosphorylated_phosphorylated_phosphorylated_phosphorylated_phosphorylated: level 1 if sa214 = 1; otherwise 0
   inputs: RSK1/2_phosphorylated_phosphorylated_phosphorylated_phosphorylated_phosphorylated (activates)
   PMID:18813292
- ATF2_phosphorylated_phosphorylated_NUCLEUS: level 1 if sa753 = 1; otherwise 0
   inputs: ATF2_phosphorylated_phosphorylated_CELL (activates)
- CREB1_phosphorylated: level 1 if sa329 = 1 or sa842 = 1 or csa33 = 1; otherwise 0
   inputs: RSK1/2_phosphorylated_phosphorylated_phosphorylated_phosphorylated_phosphorylated_phosphorylated (activates), PKA-C_alpha_/_beta_/_gamma__NUCLEUS (activates), NFKB1/RELA heterodimer_complex (activates)
   CCK2R_CREB PMID: 9852054 cell type: AGS-B Gastrin activates phosphorylation of CREB at S133. PMID:9770464 PMID:18813292 PMID: 19074642 CCK1R_PKA-C_CREB PMID: 7935349 Cell type: Wistar rat thyroid follicular cells Ser133@CREB is phosphorylated by PKA. PMID: 9597751
- ELK1: level 1 if sa334 = 1 and sa959 = 1; otherwise 0
   inputs: ELK1_phosphorylated (activates), PP2B_NUCLEUS_1 (activates)
   PMID: 10329725
- ELK1_phosphorylated: level 1 if sa333 = 1 and sa326 = 1; otherwise 0
   inputs: ELK1 (activates), MAPK1/3_phosphorylated_phosphorylated_NUCLEUS (activates)
   CCK2R_ERK1/2_ELK-1 PMID: 12239223 cell type: RIE CCK2R_ERK_ELK-1 PMID: 20843811 cell type: Rat PSC Gastrin and CCK induce ERK mediated ELK-1 phosphorylation at Ser383 CCK1R_ERK_ELK-1 PMID: 20843811 cell type: Rat PSC
- EGR1_phosphorylated: level 1 if sa217 = 1; otherwise 0
   inputs: MAPK1/3_phosphorylated_phosphorylated_CELL (activates)
   CCK2R_ERK1/2_EGR1 PMID: 15611055 cell type: InR1G9
- FOS_phosphorylated_phosphorylated_phosphorylated_phosphorylated_phosphorylated_phosphorylated_NUCLEUS: level 1 if sa234 = 1; otherwise 0
   inputs: FOS_phosphorylated_phosphorylated_phosphorylated_phosphorylated_phosphorylated_phosphorylated_CELL (activates)
- JUN_phosphorylated_phosphorylated: level 1 if sa236 = 1 and sa222 = 1; otherwise 0
   inputs: JUN (activates), MAPK8-10_phosphorylated_phosphorylated (activates)
   CCK2R_JNK_c-Jun PMID: 12239223 cell type: RIE PMID: 7935387
- SP3: level 1 if sa345 = 1 and sa326 = 1; otherwise 0
   inputs: SP3 (activates), MAPK1/3_phosphorylated_phosphorylated_NUCLEUS (activates)
- SP1_phosphorylated: level 1 if sa326 = 1; otherwise 0
   inputs: MAPK1/3_phosphorylated_phosphorylated_NUCLEUS (activates)
   CCK2R_ERK1/2_SP1 PMID: 17889508 cell type: AGS-B Gastrin leads to phosphorylation of SP1 via ERK1/2 dependent pathway
- MEF2: level 1 if sa355 = 1 or sa356 = 1 or sa357 = 1 or (sa990 = 1 or sa227 = 1) and sa354 = 1; otherwise 0
   inputs: MEF2D (activates), MEF2C (activates), MEF2B (activates), MEF2 (activates), MAPK7_phosphorylated_phosphorylated_NUCLEUS (activates), p38MAPK_phosphorylated_phosphorylated (activates)
   CCK2R_ERK5/p38MAPK_MEF2 PMID:16376520 cell type: RIE-cells gastrin leads to activation of MEF2B, MEF2C, and MEF2D TFs via ERK5 and p38MAPK dependent pathways
- PAI2_rna: level 1 if (sa332 = 1 or csa34 = 1) and sa821 = 0; otherwise 0
   inputs: CREB1_phosphorylated (activates), AP1 (FOS+JUN)_complex (activates), MEN1 (inhibits)
   CCK2R_AP1_PAI2 PMID: 12105855,PMID: 14996729,PMID: 19074642 cell type: AGS-G Gastrin stimulates PAI-2 gene expression via PKC, MAPK, NFkB, CREB, AP-1 and RhoA dependent pathways. Menin inhibits expression of PAI-2 in response to gastrin.
- HBEGF_rna: level 1 if csa34 = 1; otherwise 0
   inputs: AP1 (FOS+JUN)_complex (activates)
   CCK2R_HB-EGF PMID: 9207188 cell type:Male Sprague-Dawley rats PMID: 9869605 RGM1,RGaR9,guinea pig parietal cells
- TFF1_rna: level 1 if sa345 = 1; otherwise 0
   inputs: SP3 (activates)
   CCK2R_SP3_TFF1 PMID: 12891554 cell type: AGS-G, INS-GAS, GAS-KO Gastrin activates TFF1 gene expression via SP3 TF through PKC, Ca2+ and ERK dependent pathway.
- TFF2_rna: level 1 if sa326 = 1; otherwise 0
   inputs: MAPK1/3_phosphorylated_phosphorylated_NUCLEUS (activates)
   CCK2R_MAPK_TFF2 PMID: 17332476 cell type: AGS-E, INS-GAS Gastrin increases expression of TFF-2 in vitro and in vivo. Gastrin activates TFF-2 through PKC, MAPK and PI3K dependent and EGFR independent pathway.
- VMAT2_rna: level 1 if sa346 = 1 or sa332 = 1; otherwise 0
   inputs: SP1_phosphorylated (activates), CREB1_phosphorylated (activates)
   CCK2R_SP1/CREB_VMAT2 PMID: 11459816 cell type: ECL-cells Gastrin activates VMAT-2 at mRNA and protein level via Sp1 and CREB. CCK2R_VMAT2 PMID: 17442673 cell type: AGS-G
- CHGA_rna: level 1 if sa346 = 1 or sa336 = 1 or sa332 = 1; otherwise 0
   inputs: SP1_phosphorylated (activates), EGR1_phosphorylated (activates), CREB1_phosphorylated (activates)
   CCK2R_SP1_CgA PMID: 9852054,PMID: 12456801,PMID: 17889508 cell type:AGS-B CCK2R_CREB_CgA PMID: 9852054,PMID: 12456801,PMID: 17889508 cell type:AGS-B CCK2R_EGR1_CgA PMID: 12456801 cell type:AGS-B Gastrin dependent activation of CgA is dependent on binding of EGR1, SP1 and CREB TFs to the gastrin response element in promoter of CgA.
- ICER: level 1 if sa441 = 1 and sa332 = 1; otherwise 0
   inputs: ICER (activates), CREB1_phosphorylated (activates)
   CCK2R_CREB_ICER PMID: 10660591 cell type: AR42J Gastrin and CCK stimulate expression of ICER downstream of CREB.
- CCK1R: level 1 if csa39 = 1 or csa40 = 1 or sa789 = 1; otherwise 0
   inputs: CCK-CCK1R_complex (activates), CCK1R (active)_complex (activates), CCK_sulfated_sulfated_sulfated_default_compartment (activates)
   CCK1R_recycling PMID: 9169450 Cell type: HeLa, CHO, COS-1 CCK is degraded in lysosomes, CCK1R is recycled to the surface, with an average time of 60 min.
- Adenylate_br_ cyclase: level 1 if sa471 = 1 and csa46 = 1; otherwise 0
   inputs: Adenylate_br_ cyclase (activates), G_alpha_S__complex (activates)
   CCK1R_GalphaS_Adenylate cyclase PMID: 9083028 Cell type: CCKAR-HEK293 CCK1R_Adenylate cyclase Guinea pig pancreatic acinar cells. PMID: 198332 CCK-8, CCK-33 and CCK-39 stimulates adenuylate cyclase in guinea pig pancreas PMID: 7935349 Gs activates adenylyl cyclase. PMID: 11264454 9 AC isoforms/genes exis, and 2 splice forms of AC8.
- cAMP_simple_molecule: level 1 if sa473 = 1 and sa471 = 1 or sa472 = 1 or sa472 = 1; otherwise 0
   inputs: ATP_simple_molecule (activates), Adenylate_br_ cyclase (activates), cAMP_simple_molecule (activates)
   CCK1R_cAMP PMID: 8238528 Cell type: CHO-CCK1R CCK-8 stimulates cAMP production in CHO-CCK1R-cells.
- G_beta_gamma_: level 1 if csa47 = 1 and sa14 = 1 and sa449 = 1 or csa57 = 1 and sa14 = 1 and sa449 = 1; otherwise 0
   inputs: G_alpha_s_beta_gamma__complex (activates), GTP_simple_molecule (activates), CCK1R (activates), G_alpha_13_beta_gamma__complex (activates)
   CCK1R_GalphaS PMID: 9083028 Cell type: CCK1R-HEK293 CCK1R activates adenylyl cyclase through Gs coupling in HEK-293 cells. CCK1R_G-alpha-13 PMID: 12853286 Cell type: CCK1R-NIH3T3 CCK stimulates G_alpha_13 in NIH3T3 cells stably transfected with CCK1R, and this activation leads to activation of RhoA, and is probably also the mechanism responsible for the activation of Rac and Cdc42 by CCK.
- Pre-pro CCK @ ER: level 1 if sa495 = 1 and sa496 = 1; otherwise 0
   inputs: Signal-pre-pro CCK (activates), Signalase (activates)
   PMID: 12479974 PMID: 11232009: Tyr77, Tyr91 and Tyr94 sulfonated by sulfotransferares in TGN of I-cells.
- Pro CCK @ TGN_sulfated_sulfated_sulfated: level 1 if sa497 = 1 and sa498 = 1; otherwise 0
   inputs: Pre-pro CCK @ ER (activates), Protein tyrosine_br_ sulfotransferase (activates)
   PMID: 12479974
- Pro-CCK_br_@ secretory granule_sulfated_sulfated_sulfated: level 1 if sa499 = 1 and sa82 = 1; otherwise 0
   inputs: Pro CCK @ TGN_sulfated_sulfated_sulfated (activates), Prohormone_br_ convertase (activates)
   PMID: 12479974
- CCK-GRR_sulfated_sulfated_sulfated: level 1 if sa500 = 1 and sa82 = 1; otherwise 0
   inputs: Pro-CCK_br_@ secretory granule_sulfated_sulfated_sulfated (activates), Prohormone_br_ convertase (activates)
   PMID: 12479974
- CCK-G_sulfated_sulfated_sulfated: level 1 if sa501 = 1 and sa81 = 1; otherwise 0
   inputs: CCK-GRR_sulfated_sulfated_sulfated (activates), Carboxypeptidase E (activates)
   PMID: 12479974
- CCK-83: level 1 if sa789 = 1; otherwise 0
   inputs: CCK_sulfated_sulfated_sulfated_default_compartment (activates)
- CCK-58: level 1 if sa789 = 1; otherwise 0
   inputs: CCK_sulfated_sulfated_sulfated_default_compartment (activates)
- CCK-33: level 1 if sa789 = 1; otherwise 0
   inputs: CCK_sulfated_sulfated_sulfated_default_compartment (activates)
- CCK-8: level 1 if sa789 = 1; otherwise 0
   inputs: CCK_sulfated_sulfated_sulfated_default_compartment (activates)
- CCK-22: level 1 if sa789 = 1; otherwise 0
   inputs: CCK_sulfated_sulfated_sulfated_default_compartment (activates)
- Survival_phenotype: level 1 if csa71 = 1; otherwise 0
   inputs: FAK2-SRC complex_complex_CELL (activates)
- Proliferation_phenotype: level 1 if csa71 = 1; otherwise 0
   inputs: FAK2-SRC complex_complex_CELL (activates)
- FAK2_phosphorylated: level 1 if sa519 = 1 and sa643 = 1 or sa519 = 1 and sa2 = 1 or sa519 = 1; otherwise 0
   inputs: FAK2 (activates), PKC_theta__phosphorylated (activates), Ca^_2+_endsuper__ion (activates)
   CCK1R_PKC-theta_PYK2 PMID: 21810446 Cell type: Rat pancreatic acinar cells. Inhibiting PKC-theta inhibits CCK-mediated phosphorylation of Y402@PYK2 in rat pancreatic acinar cells. CCK1R_Ca2+_PYK2 PMID: 10531323 Cell type: Rat pancreatic acinar cells. Inhibiting CCK-mediated increase in Ca2+ inhibits PYK2-activation by 50% in rat pancreatic acinar cells. Inhibiting both Ca2+ and PLC inhibits completely inhibits PYK2 activation. PMID: 20001213 PYK2 autophosphorylates at Tyr402.
- G17_sulfated_Late endosome: level 1 if csa55 = 1; otherwise 0
   inputs: active CCK2R/Beta-arrestin complex_complex (activates)
   CCK2R recycling PMID: 21156802 cell type: HEK293 PMID: 18184106
- CCK2R: level 1 if csa55 = 1; otherwise 0
   inputs: active CCK2R/Beta-arrestin complex_complex (activates)
   CCK2R recycling PMID: 21156802 cell type: HEK293 PMID: 18184106
- Ca^2+_ion: level 1 if sa610 = 1; otherwise 0
   inputs: TPC1/2 (activates)
   PMID: 20870729 NAADP mobilizes Ca^2+ by targeting a two-pore channel.
- TPC1/2: level 1 if sa610 = 1 and sa611 = 1; otherwise 0
   inputs: TPC1/2 (activates), NAADP_simple_molecule (activates)
   PMID: 19387438: NAADP stimulates NAADP receptors: two-pore channels (TCPs), with TPC1 and TPC3 being expressed on endosomes, and TPC2 on lysosomes.
- NAADP_simple_molecule: level 1 if sa614 = 1 and sa985 = 1; otherwise 0
   inputs: NADP_simple_molecule (activates), CD38_Lysosome (activates)
   PMID: 20870729
- CD38_CELL: level 1 if sa617 = 1 and sa620 = 1; otherwise 0
   inputs: CD38_CELL (activates), cGMP_simple_molecule (activates)
   CCK1R_ADP-ribosyl cyclase PMID: 12807891 Cell type: Rat pancreatic acinar cells. Stimulation of rat pancreatic acinar cells with CCK activates cytosolic ADP-ribosyl cyclase activity, most likely mediated by cGMP.
- cGMP_simple_molecule: level 1 if sa619 = 1 and sa623 = 1; otherwise 0
   inputs: GMP_simple_molecule (activates), Guanylate_br_ cyclase (activates)
   CCK1R_Guanylate cyclase_GMP PMID: 10544187 Cell type: CHO-K1 Guanylate cyclase converts GMP to cGMP in CHO-K1 cells (with CCKAR) in response to CCK stimulation.
- cGK 1: level 1 if sa621 = 1 and sa623 = 1; otherwise 0
   inputs: cGK 1 (activates), Guanylate_br_ cyclase (activates)
   PMID: 7721818 cGMP activates cGMP dependent kinase type I_alpha_, but the effect of this is unknown for CCK-stimulation. It is shown that cGK does not phosphorylate the G-protein coupled subunits responsible for CCK signalling.
- Guanylate_br_ cyclase: level 1 if sa623 = 1 and sa625 = 1; otherwise 0
   inputs: Guanylate_br_ cyclase (activates), NO_simple_molecule (activates)
   CCK1R_NO_Guanlyate cyclase PMID: 21335096 Cell type: Rat pancreatic acinar cells Stimulation of rat pancreatic acinar cells (CCK1R) with CCK-8 causes NO to mobilize from internal store through activation of guanylate cyclase, with resultant cGMP production.
- NO_simple_molecule: level 1 if sa630 = 1 and sa628 = 1; otherwise 0
   inputs: L-Arg_simple_molecule (activates), NOS1 (activates)
   PMID: 22300432 NO synthases catalyze NO production from L-Arg in two consecutive steps, with NO and L-citrulline being the end result.
- L-Citrulline_simple_molecule: level 1 if sa630 = 1 and sa628 = 1; otherwise 0
   inputs: L-Arg_simple_molecule (activates), NOS1 (activates)
   PMID: 22300432 NO synthases catalyze NO production from L-Arg in two consecutive steps, with NO and L-citrulline being the end result.
- NOS1: level 1 if sa629 = 1; otherwise 0
   inputs: SHP-2_phosphorylated (activates)
   CCK1R_Gbeta1_SHP-2 PMID: 10544187 Cell type: CHO-K1 In CHO-K1 cells (with CCKAR) SHP-2 associates with the G-_beta_1 subunit, becomes activated, and then dephosphorylates neuronal NOS through a direct association. nNOS is activated by dephosphorylation. PMID: 16984226 In HEK293 cells RSK1-mediated (ribosomal S6 kinase 1) phosphorylation of S847 inhibits nNOS.
- SHP-2_phosphorylated: level 1 if sa634 = 1 and sa449 = 1 or sa634 = 1 and sa22 = 1; otherwise 0
   inputs: SHP-2 (activates), CCK1R (activates), CCK2R_phosphorylated_phosphorylated_phosphorylated_phosphorylated_phosphorylated_phosphorylated_phosphorylated_phosphorylated_phosphorylated_phosphorylated_phosphorylated_phosphorylated (activates)
   CCK1R_Gbeta_SHP-2 PMID: 10544187 Cell type: CHO-K1 cells. CCK-8 stimulation of CHO-K1 cells (with CCK1R) causes SHP-2 to associate with the G-beta1 subunit, activating SHP-2, which then dephosphorylates nNOS, and thus activating nNOS. CCK2R-SHP2 PMID: 16963136 cell type:COS-7, NIH-3T3, AR42J Y438 phosphorylated residue of CCK2R ineracts and phosphorylates SHP-2 at Y580
- cADPR_simple_molecule: level 1 if sa616 = 1 and sa617 = 1 and sa612 = 0; otherwise 0
   inputs: NAD^+_simple_molecule (activates), CD38_CELL (activates), Glucose_simple_molecule (inhibits)
   CCK1R_ADP-ribosyl cyclase_NAD+ PMID: 12807891 Cell type: Rat pancreatic acinar cells. Cytosolic ADP-ribosyl cyclase converts NAD+ to cADPR in rat pancreatic acinar cells. PMID: 9705935 High intracellular glucose levels prevents cADPR from evoking Ca2+-spiking.
- _beta_-catenin_phosphorylated_CELL: level 1 if sa185 = 1 and sa997 = 1; otherwise 0
   inputs: _beta_-catenin_CELL_1 (activates), CK1 (activates)
   CCK2R_CK-1_Beta-catenin PMID: 18515095 cell type: IMGE-5 cells PAK1 stimulates phosphorylation at those residues which are important for nuclear localization of beta catenin
- _beta_-catenin_phosphorylated_phosphorylated_phosphorylated_phosphorylated: level 1 if sa635 = 1 and sa199 = 1; otherwise 0
   inputs: _beta_-catenin_phosphorylated_CELL (activates), GSK3_beta_ (activates)
   PMID: 18515095
- _beta_-catenin_phosphorylated_NUCLEUS: level 1 if sa635 = 1 and sa139 = 1; otherwise 0
   inputs: _beta_-catenin_phosphorylated_CELL (activates), PAK1_phosphorylated (activates)
   Gastrin_PAK1_Beta-catenin PMID: 18515095 cell type:IMGE-5 cells PAK1 associates with beta catenin and mediates its nuclear translocation. PMID: 20637111 cell type: AGS-E
- PKC_theta_: level 1 if sa5 = 1; otherwise 0
   inputs: Novel_br_ PKC (activates)
- PKC_theta__phosphorylated: level 1 if sa642 = 1 and sa25 = 0; otherwise 0
   inputs: PKC_theta_ (activates), PKC_alpha__phosphorylated (inhibits)
   CCK2R_PKC-theta PMID: 22786615 cell type: Gastrointestinal stromal tumours CCK1R_PKC-theta PMID: 21810446 Cell type: Rat pancreatic acinar cells. CCK1R_PKC-alpha_PKC-theta PMID: 12431789 Cell type: Rat pancreatic acinar cells. PKC-alpha activation inhbits PKC-theta tyrosine phosphorylation.
- RAF1_phosphorylated_phosphorylated_phosphorylated_phosphorylated_phosphorylated: level 1 if sa680 = 1 and sa677 = 1 or sa680 = 1 and sa678 = 1; otherwise 0
   inputs: RAF1_phosphorylated_phosphorylated_phosphorylated (activates), SRC_phosphorylated_phosphorylated (activates), PAK (activates)
   c-Src_cRaf-1 phosphorylation PMID: 11376654 PMID: 12551923 PAK1 phosphorylates c-Raf1 at S338 and cooperates with Src recruitment to regulate activation of Raf1. PAK_cRaf-1 phosphorylation PMID: 11376654 PMID: 12551923 PAK1 phosphorylates Raf at S338 and cooperates with Src recruitment to regulate activation of Raf1.
- RAF1_phosphorylated_phosphorylated_phosphorylated: level 1 if sa685 = 1 and sa683 = 1; otherwise 0
   inputs: RAF1_phosphorylated_phosphorylated (activates), CNKSR1 (activates)
   c-Raf1 activation PMID: 11237210
- RAF1_phosphorylated: level 1 if csa60 = 1 and csa78 = 1; otherwise 0
   inputs: c-RAF/14-3-3 complex_complex (activates), HRAS-GTP_complex (activates)
   c-Raf-1 activation PMID: 9069260 PMID: 11237210
- RAF1_phosphorylated_phosphorylated: level 1 if sa684 = 1 and sa693 = 1; otherwise 0
   inputs: RAF1_phosphorylated (activates), 14-3-3_br_beta_ / _alpha_ (activates)
   c-Raf1 activation PMID: 11237210 PMID: 9069260